Caption: A schematic model to summarize Wnt5/PKC signaling pathway in lung cancer. Wnt5a activates PKC signaling and leads to endoplasmic reticulum (ER) release of Ca2+; PKC and CaMKII are activated, which in turn activate NFκB. Subsequently, the activated NFκB signaling promotes stem cell properties and inhibits apoptosis in lung cancer. CaMK: calcium/calmodulin kinase; FZD: Frizzled; PKC: protein kinase C; Ror: receptor tyrosine kinase-like orphan receptor.
Paper: Wnt5a Increases Properties of Lung Cancer Stem Cells and Resistance to Cisplatin through Activation of Wnt5a/PKC Signaling Pathway. Jiali Yang, et al. Stem Cells Int. 2016;2016:1690896. PMC5118537, F9
Pathway figure: Schematic model to summarize Wnt5/PKC signaling pathway in lung cancer
